Possible Homo sapiens genes, matched automatically to the figure's text: NFKB1, NFKB2, REL, RELA, RELB

Caption: Illustration of the possible interactions between microglia, astrocytes, and neurons, during early and late stage ALS. The NF-κB pathway is activated in both astrocytes and microglia in ALS, but its effects differ between the stages of the disease. Pre-symptomatically, astrocytes with activated NF-κB promote neuroprotective M2-type microglial proliferation, while at a later stage a neurotoxic M1-type microglial phenotype is induced. Subsequently, M1 microglia cause axonal damage and promote motor neuron death. In addition, M1 microglia induce a neurotoxic astrocytic phenotype, leading astrocytes to decrease their synaptogenesis and promotion of neuronal survival.
Paper: The Links between ALS and NF-κB. Emma Källstig, et al. Int J Mol Sci. 2021 Apr;22(8):3875. PMC8070122, F3
Pathway figure: Illustration of the possible interactions between microglia, astrocytes, and neurons, during early and late stage ALS
